5-Amino-6--5-phosphoribosylaminouracil (cpd00931) in ModelSEED biochemistry

formula C9H13N4O9P, charge -2, mass 353.0; SMILES Nc1c(N[C@@H]2O[C@H](COP(=O)([O-])[O-])[C@@H](O)[C@H]2O)[nH]c(=O)[nH]c1=O; InChIKey LZEXYCAGPMYXLX-UMMCILCDSA-L

Synonyms: 5-Amino-6-(5'-phosphoribosylamino)uracil; 5-Amino-6-(5-phosphoribosylamino)uracil; 5-Amino-6-(ribosylamino)-2,4-(1H,3H)-pyrimidinedione 5'-phosphate; 5-amino-6-(5'-phosphoribosylamino)uracil; 5-amino-6-(5-phospho-D-ribosylamino)uracil; 5-amino-6-(5-phosphoribosylamino)uracil dianion; 5-amino-6-(ribosylamino)-2,4-(1H,3H)-pyrimidinedione 5'-phosphate; N-(5-amino-2,6-dioxo-1,2,3,6-tetrahydropyrimidin-4-yl)-5-O-phosphonato-beta-D-ribofuranosylamine

KEGG C01268; MetaCyc CPD-602; ChEBI 58453; BiGG 5apru

Formed in:
- NADP + 5-Amino-6--5-phosphoribitylaminouracil <=> NADPH + H+ + 5-Amino-6--5-phosphoribosylaminouracil (rxn02474, EC 1.1.1.193)
- H2O + H+ + 2,5-Diamino-6-(5'-phosphoribosylamino)-4-pyrimidineone => NH3 + 5-Amino-6--5-phosphoribosylaminouracil (rxn02475, EC 3.5.4.26)
- H2O + 2,5-Diamino-6-(5'-phosphoribosylamino)-4-pyrimidineone <=> NH3 + 5-Amino-6--5-phosphoribosylaminouracil (rxn30309)
Consumed in:
- H2O + 5-Amino-6--5-phosphoribosylaminouracil <=> ribose-5-phosphate + 5,6-diamino-2,4-dihydroxypyrimidine (rxn46444)